Possible Homo sapiens genes, matched automatically to the figure's text: CDKN2A, MDM2, PTEN, TSC2, TSC1, MTOR, MLST8, RICTOR, EIF4E, SGK1

Caption: The signaling transduction of mTOR pathway. Extracellular signals such as growth factors and cytokines binding to the receptors stimulate RAS/RAF/MEK/ERK and PI3K/AKT/mTOR caspases. mTOR exists in two functionally and structurally distinct complexes, mTORC1 and mTORC2. Both mTORC1/2 contain different core components so they phosphorylate a distinct set of substrates and exhibit distinct function. PTEN is a negative regulator for PI3K/AKT. In addition, ERK/RSK, AMPK, and p53 regulate mTORC1 through TSC2 regulation. Rapalogs mainly inhibit mTORC1 and new-generation mTOR inhibitors such as MLN0128 inhibitor both mTORC1/2. Blue t-bar indicates inhibition, blue arrow indicates stimulation/activation, red t-bar indicates inhibition by drugs, and dashed square indicates mTOR1/2 complexes.
Paper: mTOR Inhibitors in Advanced Biliary Tract Cancers. Chao-En Wu, et al. Int J Mol Sci. 2019 Feb;20(3):500. PMC6386826, Figure 1
Pathway figure: Signaling transduction of mTOR pathway
